luteolin biosynthesis

Source: MetaCyc pathway diagram

Identifier: PWY-5060

Processes:
1. NADPH + O2 + (2S)-naringenin => (2S)-eriodictyol + NADP+ + H2O
   catalysed by: TT7; flavonoid 3'-hydroxylase
2. 2-oxoglutarate + (2S)-eriodictyol + O2 => succinate + CO2 + luteolin + H2O
   catalysed by: flavone synthase I (inhibited by Zn2+, Cu2+, 2,4-pyridinedicarboxylate)
3. NADPH + (2S)-eriodictyol + O2 + H+ => luteolin + NADP+ + 2 H2O
   catalysed by: flavone synthase II (inhibited by ancymidol, Fe2+)
4. (2S)-naringenin + O2 + 2-oxoglutarate => apigenin + H2O + H+ + succinate + CO2
   catalysed by: flavone synthase I (inhibited by Cu2+, 2,4-pyridinedicarboxylate, Zn2+); flavone synthase I (needs or is activated by Fe2+, L-ascorbate); flavone synthase
5. NADPH + (2S)-naringenin + O2 => NADP+ + apigenin + 2 H2O
   catalysed by: flavone synthase II (inhibited by ancymidol, Fe2+); apigenin synthase
6. NADPH + O2 + H+ + apigenin => luteolin + NADP+ + H2O
   catalysed by: flavonoid 3'-hydroxylase
